lysyl oxidase
Class: enzyme
Family: Lysyl oxidases
Genes: human LOX; mouse Lox; rat Lox

Ligands:
CCT365623 (inhibitor, inhibition; pIC50 6.1; human; PMID 31070916)
compound 21b [PMID: 31430136] (inhibitor, inhibition; pIC50 5.5; human; PMID 31430136)